Pathway figure: Preparation and mechanism of action of Ber-lipo and AK-137
Paper: Advances in natural product-based nanoparticles for the treatment of acute lung injury. Yunfeng Zheng, et al. Mater Today Bio. 2025 Dec;35(NA). PMC12621474, F5

Caption: Preparation and mechanism of action of Ber-lipo and AK-137. (A) In the route of Ber-lipo synthesis, Ber-lipo downregulates the expression of relevant inflammatory factors, regulates the polarization of M1/M2-type macrophages and inhibits the NF-κB pathway, thereby modulating the level of inflammation. Adapted with permission from Ref. [148]. Copyright 2024, Elsevier. (B) Complexation of AK-137 with a protein through various physical interactions for intracellular protein delivery. Adapted with permission from Ref. [152]. Copyright 2024, ACS Publications
